MNXR189159: (S)-2-hydroxy-2-phenylacetate:acceptor 2-oxidoreductase

Reaction: Reduced acceptor (MNXM1102419) + phenylglyoxylate (MNXM764) = (S)-mandelate (MNXM726677) + Acceptor (MNXM8975)
Not balanced or not checked.
Compounds:
- Reduced acceptor (MNXM1102419; keggC:C00030)
- phenylglyoxylate (MNXM764; chebi:36656), C8H5O3, charge -1, SMILES O=C([O-])C(=O)C1=CC=CC=C1
- (S)-mandelate (MNXM726677; chebi:17756), C8H7O3, charge -1, SMILES O=C([O-])[C@@H](O)C1=CC=CC=C1
- Acceptor (MNXM8975; keggC:C00028)
EC numbers: 1.1.99.31 ((S)-mandelate dehydrogenase)

The same reaction in each source database:
- KEGG R03793 ((S)-2-hydroxy-2-phenylacetate:acceptor 2-oxidoreductase): (S)-Mandelate + Acceptor <=> alpha-Oxo-benzeneacetic acid + Reduced acceptor
